MRGPRF (Homo sapiens): relations recorded in Comparative Toxicogenomics Database
Gene-to-gene relations here were derived automatically, often by joining two papers through a shared chemical. They need not mean that one gene acts on the other.

MRGPRF has its expression controlled by NOG [PMID 27188386]; PPARA [PMID 19710929].
MRGPRF is affected by 17beta-estradiol [PMID 31614463]; Resveratrol [PMID 23557933]; benzo[a]pyrene [PMID 27901495]; carbamazepine [PMID 25979313]; dexamethasone [PMID 22733784, 25047013]; dorsomorphin [PMID 27188386]; entinostat [PMID 26272509, 27188386]; mercury dibromide [PMID 27188386]; methylmercury chloride [PMID 28001369]; phenylmercury acetate [PMID 26272509, 27188386]; pirinixic acid [PMID 19710929]; temozolomide [PMID 31758290]; triclosan [PMID 30510588]; valproic acid [PMID 23179753, 26272509, 27188386, 29154799, 29427782].